Vif-mediated degradation of APOBEC3G
Signed pathway graph from Reactome. Organism: Homo sapiens.

- Vif:APOBEC3G complex is a complex of Vif, APOBEC3G
- APOBEC3G:Vif:Cul5:SCF complex is a complex of Vif:APOBEC3G complex, Cul5-SCF complex
- UniProt:P62988 RPS27A subunit 1 76 1-76 is released or formed from 26S Proteasome, multi-ubiquitinated APOBEC3G:Vif:Cul5:SCF complex
- UniProt:P62988 RPS27A subunit 1 76 subunit 1 76 1-76 is released or formed from multi-ubiquitinated APOBEC3G:Vif:Cul5:SCF complex
- multi-ubiquitinated APOBEC3G:Vif:Cul5:SCF complex is a complex of APOBEC3G:Vif:Cul5:SCF complex,  1-76, UniProt:P62988 RPS27A subunit 1 76 subunit 1 76 1-76, UniProt:P62988 RPS27A subunit 1 76 1-76
-  1-76 is released or formed from multi-ubiquitinated APOBEC3G:Vif:Cul5:SCF complex
- Vif:Cul5:SCF complex is a complex of multi-ubiquitinated APOBEC3G:Vif:Cul5:SCF complex

Genes (2): APOBEC3G, RPS27A